Automatic matches of the figure's words to Homo sapiens gene names (unchecked): PC, ECT, PSD, PSS

Caption: Scheme of the biosynthesis pathways for PC, PE, and PS in human P. falciparum- and rodent P. vinckei- and P. berghei-infected erythrocytes. Cho entry into the infected erythrocyte implies the erythrocytic choline carrier and the New Permeation Pathway (NPP) (–). Cho is provided to the parasite by a characterized Organic-Cation Transporter (OCT) () encoded by unknown genes. Etn enters RBC mainly by passive diffusion. Ser is diverted from the host RBC and transported into the parasite, or from hemoglobin degradation in the food vacuole. Pathway steps shared by P. falciparum and rodent malaria species are indicated by solid arrows (see text for details). PMT and PEMT (unknown genes) activities were only detected in P. falciparum; SD activity was only detected in P. falciparum and weakly in P. berghei; and LysoPC was recovered only into rodent Plasmodium IRBC (see text for details). These steps are marked with dotted arrows. The SDPM pathway is differentiated by gray arrows (dotted). Lipids are shaded in gray. Enzymes are in gray italics. DAG, diacylglycerol; CDP-DAG, cytidine-diphospho-diacylglycerol; PMME, phosphatidyl-N-methylethanolamine; CK, choline kinase; CCT, CTP:phosphocholine cytidylyltransferase; EK, ethanolamine kinase; ECT, CTP:phosphoethanolamine cytidylyltransferase; CEPT, choline/ethanolamine-phosphotransferase; PSS, phosphatidylserine synthase; PSD, phosphatidylserine decarboxylase; PEMT, phosphatidylethanolamine N-methyltransferase; PLMT, phosphatidyl-N-methylethanolamine N-methyltransferase; SD, serine decarboxylase; PMT, phosphoethanolamine N-methyltransferase.
Paper: Rodent and nonrodent malaria parasites differ in their phospholipid metabolic pathways. Sandrine Déchamps, et al. J Lipid Res. 2010 Jan;51(1):81-96. PMC2789789, F6
Pathway figure: Scheme of the biosynthesis pathways for PC, PE, and PS in human P
